Regulon: Glycine regulon
Species: Oceanicaulis alexandrii HTCC2633
Database: RegPrecise 3
Biological process: Glycine metabolism
Effector: Glycine
Regulator family: RF00504
Regulog: Glycine - Rhodobacterales
Regulator type: RNA regulatory element
Size: 4 genes in 1 operons
Method: comparative genomics reconstruction; positions are relative to the first gene's start codon

Regulated operons:
Operon gcvT-gcvH-gcvP-gcvP
  Element: GGTCACTTGCGGGAG... at -266 (score 57.3); GACCTAACGCTGGAA... at -177 (score 42.2)
  gcvT (OA2633_14096): Aminomethyltransferase (glycine cleavage system T protein) (EC 2.1.2.10)
  gcvH (OA2633_14101): Glycine cleavage system H protein
  gcvP (OA2633_14106): Glycine dehydrogenase [decarboxylating] (glycine cleavage system P protein) (EC 1.4.4.2)
  gcvP (OA2633_14111): Glycine dehydrogenase [decarboxylating] (glycine cleavage system P protein) (EC 1.4.4.2)
